Possible Homo sapiens genes, matched automatically to the figure's text: IL1B, PDE4B, PDE3B

Caption: The working pathway for Er-Miao-Fang inhibiting inflammation and blocking hepatic gluconeogenesis. HFD feeding induced inflammation and increased hepatic glucagon response, which leading to endogenous glucose production. Er-Miao-Fang inhibited inflammation and improved adipose dysfunction by preserving PDE3B and decreasing the accumulation of cAMP to prevent lipolysis. By blocking the traffic of fatty acids and inflammatory mediators from adipose tissue to the liver, Er-Miao-Fang inhibited the effect on hepatic gluconeogenesis through preserving PDE4B and reducing cAMP/PKA signaling.
Paper: Er-Miao-Fang Extracts Inhibits Adipose Lipolysis and Reduces Hepatic Gluconeogenesis via Suppression of Inflammation. Wenjun Zhao, et al. Front Physiol. 2018;9:1041. PMC6102449, F6
Pathway figure: Working pathway for Er-Miao-Fang inhibiting inflammation and blocking hepatic gluconeogenesis
